# RAB7A
Organism: Homo sapiens

Complexes listed under this subunit:
RAB7A, RILP [PDB; PDB:1yhn]
RAB7A, RUBCN [PDB; PDB:6wcw]
RAB7A x2, PDZD8 [PDB; PDB:7f6j]
RAB7A x4 [PDB; PDB:1t91, PDB:3law]
WDR91 x2, RAB7A x2 [PDB; PDB:8kb8]
RAB7A, CCZ1, MON1A, RMC1 [PDB; PDB:9l0d]
RAB7A x2, OSBPL1A x2 [PDB; PDB:6iyb, PDB:8zq3]
HT_SC_Cluster106: WIPF3, WASL, WIPF1, GRAP2, PTGS2, WAS, RAB7A, RAB9A, GRB2, SLA, GRAP, WIPF2, SLA2, RABL2B, SCN10A [Compleat]